RHEA:11964: cholesterol-5,6-oxide hydrolase

Enzyme classification: EC 3.3.2.11, cholesterol-5,6-oxide hydrolase
Equation: 5,6alpha-epoxy-5alpha-cholestan-3beta-ol + H2O = 5alpha-cholestane-3beta,5,6beta-triol
Left side:
- 5,6alpha-epoxy-5alpha-cholestan-3beta-ol [5,6α-epoxy-5α-cholestan-3β-ol]: CHEBI:49305; formula C27H46O2, charge 0; SMILES CC(C)CCC[C@@H](C)[C@H]1CC[C@H]2[C@@H]3C[C@@H]4O[C@@]45C[C@@H](O)CC[C@]5(C)[C@H]3CC[C@]12C
- H2O [water]: CHEBI:15377; formula H2O, charge 0; SMILES O
Right side:
- 5alpha-cholestane-3beta,5,6beta-triol [5α-cholestane-3β,5,6β-triol]: CHEBI:28082; formula C27H48O3, charge 0; SMILES CC(C)CCC[C@@H](C)[C@H]1CC[C@H]2[C@@H]3C[C@@H](O)[C@@]4(O)C[C@@H](O)CC[C@]4(C)[C@H]3CC[C@]12C
Reaction SMILES (left to right): [H][C@@]12C[C@@H]3O[C@@]34C[C@@H](O)CC[C@]4(C)[C@@]1([H])CC[C@@]1(C)[C@@]2([H])CC[C@]1([H])[C@H](C)CCCC(C)C.[H]O[H]>>[H][C@@]12C[C@@H](O)[C@@]3(O)C[C@@H](O)CC[C@]3(C)[C@@]1([H])CC[C@@]1(C)[C@@]2([H])CC[C@]1([H])[C@H](C)CCCC(C)C
Status: approved, chemically balanced.
Gene Ontology function: GO:0033963 cholesterol-5,6-oxide hydrolase activity
Cross-references: MetaCyc RXN-8650; KEGG R07597
Specific form of: an epoxide + H2O = an ethanediol (RHEA:19037)

Enzymes curated in Swiss-Prot (5 proteins, 5 organisms):
- Homo sapiens (Human): EBP, 3-beta-hydroxysteroid-Delta(8),Delta(7)-isomerase (Q15125; physiological direction left-to-right; experimental; PMID:20615952)
- Mycobacterium tuberculosis (strain ATCC 25618 / H37Rv): ephG, Epoxide hydrolase EphG (O33283; experimental; PMID:16051262)
- Cavia porcellus (Guinea pig): EBP, 3-beta-hydroxysteroid-Delta(8),Delta(7)-isomerase (Q60490; physiological direction left-to-right; by similarity)
- Mus musculus (Mouse): Ebp, 3-beta-hydroxysteroid-Delta(8),Delta(7)-isomerase (P70245; physiological direction left-to-right; by similarity)
- Rattus norvegicus (Rat): Ebp, 3-beta-hydroxysteroid-Delta(8),Delta(7)-isomerase (Q9JJ46; physiological direction left-to-right; by similarity)

Literature: PMID:11154734, PMID:16051262, PMID:3949731, PMID:6690087, PMID:15748653, PMID:20615952, PMID:3941086, PMID:6401984
